RbsR - Thermotogales
Thermotogales, RegPrecise 3

Biological process: Ribose utilization
Effector: Ribose
Regulator family: LacI
Regulator type: Transcription factor
Regulation mode: repressor
Genomes: Thermotoga maritima MSB8 (12 genes); Thermotoga neapolitana DSM 4359 (12 genes); Thermotoga petrophila RKU-1 (6 genes); Petrotoga mobilis SJ95 (6 genes); Thermotoga lettingae TMO (9 genes); Thermosipho africanus TCF52B (6 genes); Thermotogales bacterium TBF 19.5.1 (6 genes); Thermotoga naphthophila RKU-10 (6 genes)
Most common sites: TTGTGAAAACGATTTCGAAA, TTTCGAAAACGATTTCATCA, TTTCGAAAACGTTTTCAAAG, TTCCGAAAACGTTTGCATAA, TCTTGAAAACGTTTTCAAGA, TTTCAAGAACGTTTTCAAAA

Regulated gene orthologs, most conserved first:
- rbsB (Ribose ABC transport system, periplasmic ribose-binding protein RbsB (TC 3.A.1.2.1)): 8 of 8 genomes (TM0958, CTN_1618, Tpet_1794, Pmob_0923, Tlet_1325, THA_672, Kole_0602, Tnap_1795)
- rbsA (Ribose ABC transport system, ATP-binding protein RbsA (TC 3.A.1.2.1)): 8 of 8 genomes (TM0956, CTN_1620, Tpet_1792, Pmob_0921, Tlet_1327, THA_670, Kole_0604, Tnap_1793)
- rbsC (Ribose ABC transport system, permease protein RbsC (TC 3.A.1.2.1)): 8 of 8 genomes (TM0955, CTN_1621, Tpet_1793, Pmob_0922, Tlet_1328, THA_671, Kole_0603, Tnap_1794)
- rbsR (Predicted regulator of ribose utilization, LacI family): 8 of 8 genomes (TM0949, CTN_1627, Tpet_1790, Pmob_0919, Tlet_1324, THA_673, Kole_0605, Tnap_1791)
- rbsK (Ribokinase (EC 2.7.1.15)): 7 of 8 genomes (TM0960, CTN_1616, Tpet_1789, Pmob_0924, THA_674, Kole_0601, Tnap_1790)
- rbsD (D-ribose pyranase (D-ribose mutarotase) (EC 5.5.1.n1)): 7 of 8 genomes (TM0959, CTN_1617, Tpet_1791, Pmob_0920, THA_669, Kole_0600, Tnap_1792)
- TM0957 (hypothetical protein): 3 of 8 genomes (TM0957, CTN_1619, Tlet_1326)
- tktA (transketolase, N-terminal subunit): 3 of 8 genomes (TM0954, CTN_1622, Tlet_1329)
- tktB (transketolase, C-terminal subunit): 3 of 8 genomes (TM0953, CTN_1623, Tlet_1330)
- drlK (Predicted D-ribulose kinase, FGGY family): 3 of 8 genomes (TM0952, CTN_1624, Tlet_1331)
- darA (Predicted D-arabinose isomerase): 3 of 8 genomes (TM0951, CTN_1625, Tlet_1332)
- TM0950 (hypothetical protein): 2 of 8 genomes (TM0950, CTN_1626)
